Organism: Escherichia coli K-12 MG1655
Location: Cell inner membrane; Multi-pass membrane protein
General function: Involved in transporter activity
Specific function: Part of the binding-protein-dependent transport system for aspartate/glutamate; probably responsible for the translocation of the substrate across the membrane

## Reactions
L-Glutamic acid + Adenosine triphosphate + Water + L-Glutamate => Adenosine diphosphate + Phosphate + Hydrogen ion + L-Glutamic acid + ADP
L-Aspartic acid + Adenosine triphosphate + Water => Adenosine diphosphate + Phosphate + Hydrogen ion + L-Aspartic acid + ADP

## Metabolites
Adenosine triphosphate; ADP; D-Glutamic acid; Hydrogen ion; L-Aspartic acid; L-Glutamate; Phosphate; Water

## Gene Ontology
Component: cell part; integral to membrane; intrinsic to membrane; membrane; membrane part
Function: transporter activity
Process: establishment of localization; transport

## References
PMID 9278503, PMID 15919996, PMID 16738553, PMID 8905232

Protein: Glutamate/aspartate transport system permease protein gltJ (gltJ, b0654, UniProt P0AER3)